4-Oxoproline (cpd01292) in ModelSEED biochemistry

formula C5H6NO3, charge -1, mass 128.0; SMILES O=C1CN[C@H](C(=O)[O-])C1; InChIKey HFXAFXVXPMUQCQ-BYPYZUCNSA-M

Synonyms: (2S)-4-oxopyrrolidin-1-ium-2-carboxylate; 4-Oxo-L-proline; 4-oxo-L-proline; 4-oxopyrrolidine-2-carboxylic acid

KEGG C01877; MetaCyc 4-OXOPROLINE, CPD-25508; ChEBI 84813

Formed in:
- NAD + trans-4-Hydroxy-L-proline <=> NADH + 2 H+ + 4-Oxoproline (rxn02355, EC 1.1.1.104)
- NADP + trans-4-Hydroxy-L-proline <=> NADPH + 2 H+ + 4-Oxoproline (rxn02357, EC 1.1.1.104)
- NAD + L-Hydroxyproline <=> NADH + 2 H+ + 4-Oxoproline (rxn04944, EC 1.1.1.104)
- NAD + 4-hydroxy-L-proline <=> NADH + 2 H+ + 4-Oxoproline (rxn48845)